MNXR194362: reaction in the MetaNetX namespace

Reaction: hexadecanoyl-CoA + a 1-acylglycerol = an hexadecanoyl-acylglycerol + CoA
Not balanced or not checked.
Compounds:
- hexadecanoyl-CoA (MNXM1106160; chebi:57379), C37H62N7O17P3S, charge -4, SMILES CCCCCCCCCCCCCCCC(=O)SCCNC(=O)CCNC(=O)[C@H](O)C(C)(C)COP(=O)([O-])OP(=O)([O-])OC[C@H]1O[C@@H](N2C=NC3=C2N=CN=C3N)[C@H](O)[C@@H]1OP(=O)([O-])[O-]
- a 1-acylglycerol (MNXM733609; chebi:35759), C4H7O4*, charge 0, SMILES [*]C(=O)OCC(O)CO
- an hexadecanoyl-acylglycerol (MNXM1133324; chebi:156325), C4H5O4*3, charge 0, SMILES [*]OCC(COC([*])=O)O[*]
- CoA (MNXM727276; chebi:57287), C21H32N7O16P3S, charge -4, SMILES CC(C)(COP(=O)([O-])OP(=O)([O-])OC[C@H]1O[C@@H](N2C=NC3=C2N=CN=C3N)[C@H](O)[C@@H]1OP(=O)([O-])[O-])[C@@H](O)C(=O)NCCC(=O)NCCS

The same reaction in each source database:
- Rhea 65100: a 1-acylglycerol + hexadecanoyl-CoA = an hexadecanoyl-acylglycerol + CoA
